UWM6 (cpd19941) in ModelSEED biochemistry

formula C19H18O6, charge 0, mass 342.0; SMILES C[C@]1(O)CC(=O)[C@@H]2c3cc4cccc(O)c4c(O)c3C(=O)C[C@]2(O)C1; InChIKey NNTVQEYUUGBASA-WDSOQIARSA-N

Synonyms: (3R,4aR,12bR)-3,4a,7,8-tetrahydroxy-3-methyl-2,4,5,12b-tetrahydrotetraphene-1,6-dione

KEGG C18678; MetaCyc CPD-12949

Formed in:
- 7,9,12-Decaketide intermediate 3 <=> UWM6 (rxn16181)
- H2O [inside] + ATP [inside] + UWM6 [inside] => ADP [inside] + Phosphate [inside] + H+ [inside] + UWM6 [outside] (rxn18722, EC 3.6.3.44)
- 3 H+ + 3,5,7,9,11,13,15,17,19-nonaoxoicosanoate => 3 H2O + CO2 + UWM6 (rxn22286)
- 3 NADPH + O2 + 4 H+ + 3,5,7,9,11,13,15,17,19-nonaoxoicosanoate => 5 H2O + 3 NADP + CO2 + UWM6 (rxn42765)
Consumed in:
- UWM6 <=> 4 H+ + Rabelomycin (rxn16182)
- UWM6 <=> H2O + 2,3-Dehydro-UWM6 (rxn16183)
- dTDP-D-olivose + UWM6 => H+ + dTDP + C1'-C9-Glycosylated UWM6 (rxn16186, EC 2.4.1.-)
- O2 + UWM6 => 2 H2O + Rabelomycin (rxn22287)